EC 4.2.1.11: phosphopyruvate hydratase (BRENDA) (part 2 of 7)
Reaction: 2-phospho-D-glycerate = phosphoenolpyruvate + H2O

Schurig, H.; Rutkat, K.; Rachel, R.; Jaenicke, R. Octameric enolase from the hyperthermophilic bacterium Thermotoga maritima: purification, characterization, and image processing (1995), Protein Sci., 4, 228-236.
Organisms: Thermotoga maritima
Substrates and products: 2-phospho-D-glycerate -> phosphoenolpyruvate; 2-phospho-D-glycerate -> phosphoenolpyruvate + H2O
Metals and ions: Mg2+ (Km: 0.03 mM); Mg2+ (absolute requirement for divalent metal ions, Mg2+ is most effective)
Inhibitors (-): F- (in absence of phosphate noncompetitive inhibition up to 10 mM F-, competitive inhibition in presence of 0.5 mM phosphate); phosphate
KM: temperature-dependence of Km-values; 0.07 mM for 2-phospho-D-glycerate (at 75°C)
Subunits: octamer (8 * 48000, a tetramer of dimers, SDS-PAGE)
Molecular weight: 48000 Da (8 * 48000, a tetramer of dimers, SDS-PAGE); 345000 Da (gel filtration, high-speed equilibrium sedimentation)
pH optimum: 7 (at 70°C); 8 (20°C)
Temperature optimum: 90 °C

Gorisch, S.W.; Barrows, V.; Halbert, J.; Farrar, W.W. Purification and properties of gammagamma-enolase from pig brain (1999), J. Protein Chem., 18, 103-115.
Organisms: Sus scrofa
Protein: 3 enolase isoforms
Substrates and products: 2-phospho-D-glycerate <=> phosphoenolpyruvate; 2-phospho-D-glycerate -> phosphoenolpyruvate + H2O; phosphoenolpyruvate <=> 2-phospho-D-glycerate
Metals and ions: Mg2+ (Km: 0.5 mM)
Inhibitors (-): Li+ (noncompetitive with either 2-phosphoglycerate or Mg2+)
KM: 0.05 mM for 2-phospho-D-glycerate; 0.25 mM for phosphoenolpyruvate
Specific activity: 82.2 µmol/min/mg
Source tissue: brain; muscle
Subunits: dimer (2 * 45000, SDS-PAGE)
Molecular weight: 45000 Da (2 * 45000, SDS-PAGE); 85000 Da (sucrose density gradient ultracentrifugation)
pH optimum: 7.2; 7.4 (liver enzyme, both directions)
pH range: 6.8-8 (about 55% of maximal activity at pH 6.8 and at pH 8.0)
Purification: gamma,gamma-enolase

Farrar, W.W.; Deal, W.C. Purification and properties of pig liver and muscle enolases (1995), J. Protein Chem., 14, 487-497.
Organisms: Sus scrofa
Substrates and products: 2-phospho-D-glycerate <=> phosphoenolpyruvate; 2-phospho-D-glycerate -> phosphoenolpyruvate + H2O
Metals and ions: Mg2+ (at pH 6.8, Km for liver enzyme: 0.67 mM, Km for muscle enzyme: 1.33 mM at pH 7.4, Km for liver enolase: 0.42 mM, Km for muscle enolase: 0.25 mM)
Inhibitors (-): Li+ (liver enzyme is severely inhibited, muscle enzyme is moderately inhibited)
KM: 0.09 mM for 2-phospho-D-glycerate (pH 6.8, muscle enolase); 0.09 mM for 2-phospho-D-glycerate (pH 7.4, liver enolase and muscle enolase); 0.17 mM for 2-phospho-D-glycerate (pH 6.8, liver enolase); 0.17 mM for phosphoenolpyruvate (pH 7.4, muscle enolase); 0.19 mM for phosphoenolpyruvate (pH 6.8, liver enolase); 0.25 mM for phosphoenolpyruvate (pH 7.4, liver enolase); 0.33 mM for phosphoenolpyruvate (pH 6.8, muscle enolase)
Specific activity: 64.6 µmol/min/mg (liver enolase); 91 µmol/min/mg (muscle enolase)
Source tissue: liver
Subunits: dimer (2 * 44000, muscle enzyme, SDS-PAGE); dimer (2 * 46000, liver enzyme, SDS-PAGE)
Molecular weight: 44000 Da (2 * 44000, muscle enzyme, SDS-PAGE); 46000 Da (2 * 46000, liver enzyme, SDS-PAGE); 84970 Da (muscle enolase, calculation from amino acid composition); 85000 Da (muscle enzyme, equilibrium sedimentation); 89020 Da (liver enolase, calculation from amino acid composition); 92000 Da (liver enzyme, equilibrium sedimentation)
pH optimum: 6.5 (muscle enolase, formation of 2-phosphoglycerate); 6.8 (muscle enolase, formation of phosphoenolpyruvate)

Sangadala, V.S.; Glover, C.V.C.; Robson, R.L.; Holland, M.J.; Lebioda, L.; Brewer, J.M. Preparation by site-directed mutagenesis and characterization of the E211Q mutant of yeast enolase 1 (1995), Biochim. Biophys. Acta, 1251, 23-31.
Organisms: Saccharomyces cerevisiae
Substrates and products: 2-phospho-D-glycerate -> phosphoenolpyruvate

Kornblatt, M.J. Mechanism of rabbit muscle enolase: identification of the rate-limiting steps and the site of Li+ inhibition (1996), Arch. Biochem. Biophys., 330, 12-18.
Organisms: Oryctolagus cuniculus
Reaction and mechanism: 2-phospho-D-glycerate = phosphoenolpyruvate + H2O (mechanism)
Substrates and products: 2-phospho-D-glycerate -> phosphoenolpyruvate
Inhibitors (-): Li+
Source tissue: muscle

Poyner, R.R.; Laughlin, L.T.; Sowa, G.A.; Reed, G.H. Toward identification of acid/base catalysts in the active site of enolase: comparison of the properties of K345A, E168Q, and E211Q variants (1996), Biochemistry, 35, 1692-1699.
Organisms: Saccharomyces cerevisiae
Substrates and products: (Z)-3-chloro-2-phosphoenolpyruvate + OH- -> ? (wild-type enzyme catalyzes hydrolysis of (Z)-3-chloro-2-phosphoenolpyruvate by addition of OH- and elimination of Cl- at C-3); 2-phospho-D-glycerate -> phosphoenolpyruvate; 2-phospho-D-glycerate -> phosphoenolpyruvate + H2O
KM: 0.11 mM for 2-phospho-D-glycerate (mutant E168Q); 0.12 mM for 2-phospho-D-glycerate (mutant enzyme E211Q); 0.3 mM for 2-phospho-D-glycerate (wild type enzyme); 0.68 mM for 2-phospho-D-glycerate (mutant K345A)
kcat: 78 s-1 for 2-phospho-D-glycerate (wild-type enzyme)
Variants: E168Q (severely depressed activity, does not catalyze hydrolysis of (Z)-3-chloro-2-phosphoenolpyruvate by addition of OH- and elimination of Cl- at C-3, alters the tautomeric state or catalyzes ionization of bound tartronate semialdehyde phosphate); E211Q (severely depressed activity, alters the tautomeric state or catalyzes ionization of bound tartronate semialdehyde phosphate. Glu211 participates in the second step of the reaction); K345A (severely depressed activity, does not catalyze hydrolysis of (Z)-3-chloro-2-phosphoenolpyruvate by addition of OH- and elimination of Cl- at C-3, fails to catalyze the exchange of the C-2 proton of 2-phospho-D-glycerate with deuterium in D2O, inactive in ionization of tartronate semialdehyde phosphate. Lys345 functions as the base in the ionization of 2-phosphoglycerate)
Cloning: expression of wild-type and mutant genes in Escherichia coli

Zhang, E.; Brewer, J.M.; Minor, W.; Carreira, L.A.; Lebioda, L. Mechanism of enolase: the crystal structure of asymmetric dimer enolase-2-phospho-D-glycerate/enolase-phosphoenolpyruvate at 2.0 A resolution (1997), Biochemistry, 36, 12526-12534.
Organisms: Saccharomyces cerevisiae
Protein: ENO1 (P00924)
Reaction and mechanism: 2-phospho-D-glycerate = phosphoenolpyruvate + H2O (mechanism)
Substrates and products: 2-phospho-D-glycerate -> phosphoenolpyruvate
Crystal structure: crystal structure of asymmetric dimer enolase-2-phospho-D-glycerate/enolase-phosphoenolpyruvate at 2.0 A resolution

Poyner, R.R.; Larsen, T.M.; Wong, S.W.; Reed, G.H. Functional and structural changes due to a serine to alanine mutation in the active-site flap of enolase (2002), Arch. Biochem. Biophys., 401, 155-163.
Organisms: Saccharomyces cerevisiae
Substrates and products: 2-phospho-D-glycerate <=> phosphoenolpyruvate
Variants: S39A (inactive mutant)
Crystal structure: co-crystallization of the S39A mutant with Mg2+ and phosphonoacetohydroxamate, the active-site flap is opened
Names used: enolase

Vinarov, D.A.; Nowak, T. Role of His159 in yeast enolase catalysis (1999), Biochemistry, 38, 12138-12149.
Organisms: Saccharomyces cerevisiae
Substrates and products: 2-phospho-D-glycerate <=> phosphoenolpyruvate
Variants: H159A (mutation has no effect on conformation or enzyme-ligand complex, but yields an inactive enzyme); H159G (inactive form)
Subunits: x * 46500, SDS-PAGE, H159A and H159G mutants; x * 46500, SDS-PAGE, wild type
Molecular weight: 46500 Da (x * 46500, SDS-PAGE, H159A and H159G mutants); 46500 Da (x * 46500, SDS-PAGE, wild type)
Cloning: expression of the recombinant H159A and H159G mutants in Escherichia coli
Names used: enolase

Poyner, R.R.; Cleland, W.W.; Reed, G.H. Role of metal ions in catalysis by enolase: an ordered kinetic mechanism for a single substrate enzyme (2001), Biochemistry, 40, 8009-8017.
Organisms: Saccharomyces cerevisiae
Protein: ENO1 (P00924)
Substrates and products: 2-phospho-D-glycerate <=> phosphoenolpyruvate
Metals and ions: Mg2+ (two ions are necessary for activity, shows inhibition at high concentration); Mn2+ (can replace Mg2+, mechanistic study using electron paramagnetic resonance); Zn2+ (can replace Mg2+, mechanistic study using electron paramagnetic resonance)
Inhibitors (-): 3-hydroxy-2-nitro-1-phosphonopropane
Names used: enolase

Sims, P.A.; Larsen, T.M.; Poyner, R.R.; Cleland, W.W.; Reed, G.H. Reverse protonation is the key to general acid-base catalysis in enolase (2003), Biochemistry, 42, 8298-8306.
Organisms: Saccharomyces cerevisiae
Protein: ENO1 (P00924)
Substrates and products: 2-phospho-D-glycerate <=> phosphoenolpyruvate
Variants: E168Q (the Mg2+ binding site is different compared to the wild type enzyme); E211Q (can exchange the alpha proton of 2-phospho-D-glycerate, but cannot catalyze the complete dehydration to phosphoenolpyruvate)
Crystal structure: mutant E211Q complexed with Mg2+ and phosphoenolpyruvate, mutant E168Q complexed with Mg2+ and 2-phospho-D-glycerate
Cloning: expression of the mutants E211Q and E168Q in Escherichia coli
Names used: enolase

Lin, T.; Kornblatt, M.J. The binding of Na(+) to apo-enolase permits the binding of substrate (2000), Biochim. Biophys. Acta, 1476, 279-286.
Organisms: Oryctolagus cuniculus
Protein: rabbit
Substrates and products: 2-phospho-D-glycerate <=> phosphoenolpyruvate
Metals and ions: Mg2+ (three binding sites, binding at the first two is required for activity, binding at the third site is inhibitory)
Inhibitors (-): NaClO4 (inactivation is due to dissociation of the enolase into inactive monomers, 2-phospho-D-glycerate prevents this inactivation)
Source tissue: muscle
Names used: beta,beta-enolase; enolase

Kornblatt, M.J.; Zheng, S.X.; Lamande, N.; Lazar, M. Cloning, expression and mutagenesis of a subunit contact of rabbit muscle-specific (betabeta) enolase (2002), Biochim. Biophys. Acta, 1597, 311-319.
Organisms: Oryctolagus cuniculus
Protein: ENO3 (P25704) (rabbit)
Substrates and products: 2-phospho-D-glycerate <=> phosphoenolpyruvate
Inhibitors (-): NaClO4 (E414L mutant is more sensitive to inactivation than the wild-type enzyme)
KM: 43 mM for phosphoenolpyruvate (E414L mutant enzyme, pH 7.1, 25ºC)
Specific activity: 67 µmol/min/mg (recombinant wild-type enzyme, pH 7.1, 25ºC); 77 µmol/min/mg (recombinant E414L mutant, pH 7.1, 25ºC)
Variants: E414L (this mutant has the same activity than the wild-type enzyme)
Molecular weight: 46940 Da (mass spectrometry)
Thermal stability: 4 °C (both the wild-type and the E414L mutant are stable as suspensions in ammonium sulfate)
Cloning: expression of recombinant wild-type and mutant enzymes in Escherichia coli
Purification: purification of the wild-type and a mutant enzyme cloned in Escherichia coli using ammonium sulfate precipitation and Sephadex chromatography
Names used: enolase

Ballantyne, D.S.; Warmington, J.R. Purification of native enolase from medically important Candida species (2000), Biotechnol. Appl. Biochem., 31, 213-218.
Organisms: Candida albicans, Candida parapsilosis, Clavispora lusitaniae, Pichia kudriavzevii, [Candida] glabrata
Substrates and products: 2-phospho-D-glycerate <=> phosphoenolpyruvate [Pichia kudriavzevii, Candida albicans, Candida parapsilosis, [Candida] glabrata, Clavispora lusitaniae]
Specific activity: 60-70 µmol/min/mg (pH 7.4) [Pichia kudriavzevii, Candida albicans, Candida parapsilosis, [Candida] glabrata, Clavispora lusitaniae]
Subunits: x * 47000, SDS-PAGE [Pichia kudriavzevii, Candida albicans, Candida parapsilosis, [Candida] glabrata, Clavispora lusitaniae]
Molecular weight: 47000 Da (x * 47000, SDS-PAGE) [Pichia kudriavzevii, Candida albicans, Candida parapsilosis, [Candida] glabrata, Clavispora lusitaniae]
Purification: using anion- and cation exchange chromatography [Pichia kudriavzevii, Candida albicans, Candida parapsilosis, [Candida] glabrata, Clavispora lusitaniae]
Names used: enolase [Pichia kudriavzevii, Candida albicans, Candida parapsilosis, [Candida] glabrata, Clavispora lusitaniae]

Kustrzeba-Wojcicka, I.; Golczak, M. Enolase from Candida albicans--purification and characterization (2000), Comp. Biochem. Physiol. B, 126, 109-120.
Organisms: Candida albicans
Substrates and products: 2-phospho-D-glycerate <=> phosphoenolpyruvate
Metals and ions: Mg2+ (required for activity, can be replaced by Mn2+ or Zn2+, but lower activity is observed)
Inhibitors (-): F- (noncompetitive in the presence of phosphate, competitive in the absence of phosphate)
Ki: 10 mM for F- (pH 6.8, 30ºC, in the absence of phosphate)
KM: 0.38 mM for 2-phospho-D-glycerate (pH 6.8, 30ºC); 0.95 mM for phosphoenolpyruvate (pH 6.8, 30ºC)
Specific activity: 35 µmol/min/mg (pH 6.8, 30ºC)
Subunits: x * 46000, SDS-PAGE
Molecular weight: 46000 Da (x * 46000, SDS-PAGE)
pH optimum: 6.8
pH range: 6.5-7 (steep decrease in activity below pH 6.5, 50% of the maximal activity retained above pH 7.0)
Thermal stability: 50 °C (heat shock protein, 50% of the activity retained after 1 h of incubation, 30% of the activity retained after 2 h of incubation)
Purification: to homogeneity, using ammonium sulfate precipitation and DEAE-Sephadex column chromatography
Names used: enolase

Wagner, S.; Breiteneder, H.; Simon-Nobbe, B.; Susani, M.; Krebitz, M.; Niggemann, B.; Brehler, R.; Scheiner, O.; Hoffmann-Sommergruber, K. Hev b 9, an enolase and a new cross-reactive allergen from hevea latex and molds. Purification, characterization, cloning and expression (2000), Eur. J. Biochem., 267, 7006-7014.
Organisms: Hevea brasiliensis
Protein: ENO1 (Q9LEJ0) (clone RRIM 600)
Substrates and products: 2-phospho-D-glycerate <=> phosphoenolpyruvate
Specific activity: 22 µmol/min/mg (pH 7.4, 25ºC)
Source tissue: latex
Subunits: x * 47600, calculated from amino acid sequence
Molecular weight: 47600 Da (x * 47600, calculated from amino acid sequence)
pI: 5.6-5.9 (calculated from amino acid sequence)
Cloning: expression in Escherichia coli of a his-tagged recombinant enzyme
Purification: using affinity chromatography to isolate a his-tagged recombinant enzyme, purification from latex using ammonium sulfate precipitation and gel filtration chromatography
Names used: enolase

Hannaert, V.; Albert, M.A.; Rigden, D.J.; da Silva Giotto, M.T.; Thiemann, O.; Garratt, R.C.; Van Roy, J.; Opperdoes, F.R.; Michels, P.A. Kinetic characterization, structure modelling studies and crystallization of Trypanosoma brucei enolase (2003), Eur. J. Biochem., 270, 3205-3213.
Organisms: Trypanosoma brucei
Protein: Q9NDH8
Substrates and products: 2-phospho-D-glycerate <=> phosphoenolpyruvate
Metals and ions: Mg2+ (essential for activity, high concentrations are inhibitory)
KM: 0.054 mM for 2-phospho-D-glycerate (pH 7.6, 25ºC); 0.244 mM for phosphoenolpyruvate (pH 7.6, 25ºC)
Specific activity: 85 µmol/min/mg (pH 7.6, 25ºC)
Localisation: cytosol
Subunits: x * 46461, calculated from amino-acid sequence
Molecular weight: 46461 Da (x * 46461, calculated from amino-acid sequence)
pH optimum: 7.7 (25ºC)
pH range: 7.3-8 (activity decreases steadily, 60% of the activity remains at pH 7.0 and pH 8.4)
Crystal structure: hanging drop method
Cloning: expression in Escherichia coli of a his-tagged recombinant enzyme
Purification: using affinity chromatography to isolate a his-tagged recombinant enzyme followed by cleavage of the tag
Names used: 2-phospho-D-glycerate hydrolase; enolase

Bernal, D.; de la Rubia, J.E.; Carrasco-Abad, A.M.; Toledo, R.; Mas-Coma, S.; Marcilla, A. Identification of enolase as a plasminogen-binding protein in excretory-secretory products of Fasciola hepatica (2004), FEBS Lett., 563, 203-206.
Organisms: Fasciola hepatica
Protein: ENO (Q27655) (the enzyme binds to human plasminogen)
Substrates and products: 2-phospho-D-glycerate <=> phosphoenolpyruvate
Subunits: x * 47000, SDS-PAGE
Molecular weight: 47000 Da (x * 47000, SDS-PAGE)
pI: 6.2 (2D-gel electrophoresis)
Names used: enolase

Derbise, A.; Song, Y.P.; Parikh, S.; Fischetti, V.A.; Pancholi, V. Role of the C-terminal lysine residues of streptococcal surface enolase in Glu- and Lys-plasminogen-binding activities of group A streptococci (2004), Infect. Immun., 72, 94-105.
Organisms: Streptococcus pyogenes
Protein: type M6 strain D471; M6 strain D471
Natural substrates and products: 2-phospho-D-glycerate <=> phosphoenolpyruvate + H2O
Substrates and products: 2-phospho-D-glycerate <=> phosphoenolpyruvate
Specific activity: his-tagged recombinant protein has the same activity than the wild type
Localisation: cell surface
Variants: DELTA434-435 (mutant with decreased Glu- and Lys-plasminogen-binding activities); K434L/K435L (mutant with decreased Glu- and Lys-plasminogen-binding activities); K435L (mutant with decreased Glu- and Lys-plasminogen-binding activities); replacement of the C-terminal lysine residues by leucine reduces Glu- and Lys-plasminogen-binding properties
Cloning: expression in Escherichia coli strain XL1-Blue and BL-21 with N-terminal His-tag
Names used: SEN; streptococcal surface enolase; streptococcal surface enolase (SEN)

Brewer, J.M.; Wampler, J.E. A differential scanning calorimetric study of the effects of metal ions, substrate/product, substrate analogues and chaotropic anions on the thermal denaturation of yeast enolase 1 (2001), Int. J. Biol. Macromol., 28, 213-218.
Organisms: Saccharomyces cerevisiae
Protein: isozyme 1
Substrates and products: 2-phospho-D-glycerate <=> phosphoenolpyruvate
Thermal stability: thermal stability is increased by divalent metal ions and binding to substrate, enzyme dissociates before denaturation
Names used: enolase

Hosaka, T.; Meguro, T.; Yamato, I.; Shirakihara, Y. Crystal structure of Enterococcus hirae enolase at 2.8 A resolution (2003), J. Biochem., 133, 817-823.
Organisms: Enterococcus hirae
Protein: eno (Q8GR70) (gram-positive bacteria, ATCC9790)
Substrates and products: 2-phospho-D-glycerate <=> phosphoenolpyruvate
Metals and ions: Mg2+ (two magnesium ions per subunit are required for catalytic activity)
Specific activity: 124 µmol/min/mg (pH 7.5, 22ºC)
Molecular weight: 46220 Da (calculated from amino-acid sequence); 46620 Da (determined by mass spectrometry)
Crystal structure: using the hanging drop method followed by recrystallization under the same conditions, X-ray structure solved by molecular replacement
Purification: partial, using ammonium sulfate fractionation and gel filtration chromatography

Whiting, G.C.; Evans, J.T.; Patel, S.; Gillespie, S.H. Purification of native alpha-enolase from Streptococcus pneumoniae that binds plasminogen and is immunogenic (2002), J. Med. Microbiol., 51, 837-843.
Organisms: Streptococcus pneumoniae
Protein: eno (Q97QS2) (strain R36A)
Substrates and products: 2-phospho-D-glycerate <=> phosphoenolpyruvate
Localisation: cell wall; cytoplasm
Subunits: x * 45000, SDS-PAGE
Molecular weight: 45000 Da (x * 45000, SDS-PAGE)
Purification: by ion-exchange chromatography and gel filtration
Names used: enolase

Kuhnel, K.; Luisi, B.F. Crystal structure of the Escherichia coli RNA degradosome component enolase (2001), J. Mol. Biol., 313, 583-592.
Organisms: Escherichia coli
Substrates and products: 2-phospho-D-glycerate <=> phosphoenolpyruvate
Specific activity: 260 µmol/min/mg (pH 8.1, room temperature)
Localisation: cytosol (as part of the degradosome complex)
Subunits: dimer (2 * 45545, mass spectrometry and X-ray crystallography)
Molecular weight: 45545 Da (2 * 45545, mass spectrometry and X-ray crystallography)
Crystal structure: using the sitting drop method, co-crystallized with Mg2+
Purification: using gel filtration chromatography
Names used: enolase; Phosphopyruvate hydratase

da Silva Giotto, M.T.; Hannaert, V.; Vertommen, D.; de, A.S.N.M.V.; Rider, M.H.; Michels, P.A.; Garratt, R.C.; Rigden, D.J. The crystal structure of Trypanosoma brucei enolase: visualisation of the inhibitory metal binding site III and potential as target for selective, irreversible inhibition (2003), J. Mol. Biol., 331, 653-665.
Organisms: Trypanosoma brucei
Protein: Q9NDH8
Substrates and products: 2-phospho-D-glycerate <=> phosphoenolpyruvate
Inhibitors (-): iodoacetamide (binds to cysteine residues)
Names used: enolase

Brewer, J.M.; Glover, C.V.; Holland, M.J.; Lebioda, L. Enzymatic function of loop movement in enolase: preparation and some properties of H159N, H159A, H159F, and N207A enolases (2003), J. Protein Chem., 22, 353-361.
Organisms: Saccharomyces cerevisiae
Protein: isozyme 1
Substrates and products: 2-phospho-D-glycerate <=> phosphoenolpyruvate; D-tartronate semialdehyde-2-phosphate -> ? (substrate analogue that changes its spectrum while bound to the enzyme)
Inhibitors (-): Mg2+ (inhibitor above 1 mM, N207A, H159A, H159N and H159F mutants are stimulated at this concentration)
KM: for 2-phospho-D-glycerate (Km ranges between 0.047 mM and 0.130 mM between pH 6.0 and pH 8.6)
Specific activity: 1.1 µmol/min/mg (H159N mutant, pH 7.8, 21ºC); 1.9 µmol/min/mg (H159F mutant, pH 7.8, 21ºC); 3.3 µmol/min/mg (H159A mutant, pH 7.8, 21ºC); 248 µmol/min/mg (N207A mutant, pH 7.8, 21ºC); 442 µmol/min/mg (wild type, pH 7.8, 21ºC)
Variants: H159A (less than 1% of the activity compared to the wild type); H159F (less than 1% of the activity compared to the wild type); H159N (less than 1% of the activity compared to the wild type); N207A (50% of the activity compared to the wild type)
Molecular weight: 96000 Da (gel filtration, mutant N207A enzyme); 96000 Da (gel filtration, wild type enzyme)
Purification: wild type and several mutant recombinant enzymes using chromatography on Sepharose
Names used: enolase

Qin, J.; Chai, G.; Brewer, J.M.; Lovelace, L.L.; Lebioda, L. Fluoride Inhibition of Enolase: Crystal Structure and Thermodynamics (2006), Biochemistry, 45, 793-800.
Organisms: Homo sapiens
Protein: ENO2 (P09104)
Substrates and products: 2-phospho-D-glycerate <=> phosphoenolpyruvate + H2O
Metals and ions: Mg2+ (activation by 2 Mg2+ molecules per subunit, one conformational and one catalytic ion)
Inhibitors (-): F-; PO43- (mimics the phosphate group of substrate)
Source tissue: neuron
Subunits: dimer
Crystal structure: enolase fluoride/phosphate inhibitory complex and enolase phosphate inhibitory complex

Pal-Bhowmick, I.; Sadagopan, K.; Vora, H.K.; Sehgal, A.; Sharma, S.; Jarori, G.K. Cloning, over-expression, purification and characterization of Plasmodium falciparum enolase (2004), Eur. J. Biochem., 271, 4845-4854.
Organisms: Plasmodium falciparum, Plasmodium falciparum NF54
Natural substrates and products: 2-phospho-D-glycerate <=> phosphoenolpyruvate + H2O [Plasmodium falciparum, Plasmodium falciparum NF54]
Substrates and products: (25R)-3beta-hydroxycholest-5-en-27-oate -> ? [Plasmodium falciparum, Plasmodium falciparum NF54]
Metals and ions: K+ (slightly activating effect) [Plasmodium falciparum]; Mg2+ [Plasmodium falciparum]
Inhibitors (-): Mg2+ (inhibitory at higher concentrations) [Plasmodium falciparum]; Na+ (50% inhibition around 0.3-0.4 M) [Plasmodium falciparum]
KM: 0.041 mM for (25R)-3beta-hydroxycholest-5-en-27-oate (2-phospho-D-glycerate) [Plasmodium falciparum]; 0.25 mM for (25R)-3beta-hydroxycholest-5-en-27-oate (phosphoenolpyruvate) [Plasmodium falciparum]
Specific activity: 30 µmol/min/mg (2-phospho-D-glycerate, pH 7.4, 20°C, Tris/HCl) [Plasmodium falciparum]
Subunits: homodimer (2 * 50000, gel filtration) [Plasmodium falciparum]
Molecular weight: 25710 Da (MALDI-TOF, double charged monomer) [Plasmodium falciparum]; 50000 Da (SDS-PAGE) [Plasmodium falciparum]; 51380 Da (MALDI-TOF, single charged monomer) [Plasmodium falciparum]; 51400 Da (MALDI-TOF) [Plasmodium falciparum]; 100000 Da (gel filtration) [Plasmodium falciparum]; 102800 Da (MALDI-TOF, double charged dimer) [Plasmodium falciparum]
pH optimum: 7.4-7.6 (irrespective of substrate) [Plasmodium falciparum]
Cloning: expression in Escherichia coli strain XL1Blue as an N-terminal His6-tagged protein [Plasmodium falciparum]
Purification: Ni-nitrilotriacetic acid affinity chromatography, eluted with imidazole [Plasmodium falciparum]
Names used: r-Pfen [Plasmodium falciparum]

Witkowska, D.; Pietkiewicz, J.; Szostko, B.; Danielewicz, R.; Maslowski, L.; Gamian, A. Antibodies against human muscle enolase recognize a 45-kDa bacterial cell wall outer membrane enolase-like protein (2005), FEMS Immunol. Med. Microbiol., 45, 53-62.
Organisms: Klebsiella pneumoniae
Protein: O3 strain 1069
Natural substrates and products: 2-phospho-D-glycerate <=> phosphoenolpyruvate + H2O
Localisation: cytosol; outer membrane
Subunits: dimer
Molecular weight: 45000 Da (SDS-PAGE)
Purification: preparative electrophoresis

Force, A.; Viallard, J.L.; Saez, F.; Grizard, G.; Boucher, D. Electrophoretic characterization of the human sperm-specific enolase at different stages of maturation (2004), J. Androl., 25, 824-829.
Organisms: Homo sapiens
Natural substrates and products: 2-phospho-D-glycerate <=> phosphoenolpyruvate + H2O
Source tissue: spermatozoon (testicular, epididymal and ejaculated)
Purification: isoforms S1, S2, S3
Names used: ENO-S; enolase S

Wang, W.; Wang, L.; Endoh, A.; Hummelke, G.; Hawks, C.L.; Hornsby, P.J. Identification of alpha-enolase as a nuclear DNA-binding protein in the zona fasciculata but not the zona reticularis of the human adrenal cortex (2005), J. Endocrinol., 184, 85-94.
Organisms: Homo sapiens
Natural substrates and products: 2-phospho-D-glycerate <=> phosphoenolpyruvate + H2O
Localisation: cytoplasm; nucleus
Source tissue: adrenal cortex
Purification: DEAE and carboxymethyl columns, oligonucleotide affinity column

Chai, G.; Brewer, J.M.; Lovelace, L.L.; Aoki, T.; Minor, W.; Lebioda, L. Expression, purification and the 1.8 angstroms resolution crystal structure of human neuron specific enolase (2004), J. Mol. Biol., 341, 1015-1021.
Organisms: Homo sapiens
Natural substrates and products: 2-phospho-D-glycerate <=> phosphoenolpyruvate + H2O
Metals and ions: Mg2+
Inhibitors (-): Mg2+ (at high concentrations)
Source tissue: brain
Subunits: dimer
pI: 4.8
Crystal structure: asymmetric complex NSE*Mg2SO4/NSE*MgCl, pH 7.0, large orthorhombic plates, structure by molecular replacement
Cloning: expression in Escherichia coli strain JM109 with C-terminal His-tag
Purification: Ni-NTA Sepharose, ion-exchange chromatography, ammonium sulfate precipitation
Names used: human neuron-specific enolase; NSE

Ehinger, S.; Schubert, W.D.; Bergmann, S.; Hammerschmidt, S.; Heinz, D.W. Plasmin(ogen)-binding alpha-enolase from Streptococcus pneumoniae: crystal structure and evaluation of plasmin(ogen)-binding sites (2004), J. Mol. Biol., 343, 997-1005.
Organisms: Streptococcus pneumoniae
Protein: eno (Q97QS2)
Natural substrates and products: 2-phospho-D-glycerate <=> phosphoenolpyruvate + H2O
Metals and ions: Mg2+
Specific activity: 111 µmol/min/mg (room temperature, pH 7.5, MgCl2, KCl, 2-phosphoglyceric acid)
Variants: deltaK433/K434 (mutant with different oligomerization state); K433L/K434L (mutant with different oligomerization state); K434L (mutant with different oligomerization state)
Subunits: octamer
Molecular weight: 370000 Da (gel filtration)
Crystal structure: 2.0 A resolution, molecular replacement, hanging-drop vapor-diffusion
Cloning: expression in Escherichia coli
Purification: ion exchange chromatography and gel filtration
Application: molecular biology (alpha-enolase doubles as a surface-displayed plasminogen-binder supporting virulence)
Names used: plasminogen-binding alpha-enolase

Wang, H.; Pang, H.; Bartlam, M.; Rao, Z. Crystal Structure of Human E1 Enzyme and its Complex with a Substrate Analog Reveals the Mechanism of its Phosphatase/Enolase Activity (2005), J. Mol. Biol., 348, 917-926.
Organisms: Homo sapiens
Natural substrates and products: 2,3-dioxo-5-methylthio-1-phosphopentane + 4 H+ -> 3-hydroxy-5-methyl-thio-pent-2-en-1-yl-phosphate + H2O; 2-phospho-D-glycerate <=> phosphoenolpyruvate + H2O
Metals and ions: Mg2+
Crystal structure: 1.7 A resolution by multiwavelength anomalous diffraction and molecular replacement techniques
Names used: Enolase-phosphatase E1; MASA

Sims, P.A.; Menefee, A.L.; Larsen, T.M.; Mansoorabadi, S.O.; Reed, G.H. Structure and catalytic properties of an engineered heterodimer of enolase composed of one active and one inactive subunit (2006), J. Mol. Biol., 355, 422-431.
Organisms: Saccharomyces cerevisiae
Protein: ENO1 (P00924)
Natural substrates and products: 2-phospho-D-glycerate <=> phosphoenolpyruvate + H2O
KM: 0.043 mM for 2-phospho-D-glycerate (wild type, 25°C, Mg2+, pH 7.5); 0.05 mM for 2-phospho-D-glycerate (K345A/N80D/N126D, 25°C, Mg2+, pH 7.5); 0.057 mM for 2-phospho-D-glycerate (N80D/N126D, 25°C, Mg2+, pH 7.5)
Variants: E211Q (inactive, but properly folded); K345A (inactive); K345A/N80D/N126D (heterodimer with one inactive K345A subunit and one active N80D and N126D subunit); N80D/N126D (mutant with surface mutations to facilitate ion-exchange chromatographic separation)
Subunits: heterodimer (engineered type); homodimer (N80D/N126D)
Crystal structure: engineered K345A/N80D/N126D heterodimer in complex with substrate/product, 1.85A resolution, batch method
Cloning: expression in Escherichia coli
Purification: ammonium sulfate precipitation and gel filtration

Carneiro, C.R.; Postol, E.; Nomizo, R.; Reis, L.F.; Brentani, R.R. Identification of enolase as a laminin-binding protein on the surface of Staphylococcus aureus (2004), Microbes Infect., 6, 604-608.
Organisms: Staphylococcus aureus, Staphylococcus aureus Wood 46
Protein: eno (O69174) (Wood 46) [Staphylococcus aureus, Staphylococcus aureus Wood 46]
Natural substrates and products: 2-phospho-D-glycerate <=> phosphoenolpyruvate + H2O [Staphylococcus aureus, Staphylococcus aureus Wood 46]
Localisation: cell surface [Staphylococcus aureus]
Molecular weight: 52000 Da (2D-PAGE) [Staphylococcus aureus]
pI: 4.8 (chromatofocusing) [Staphylococcus aureus]

Sijbrandi, R.; Den Blaauwen, T.; Tame, J.R.; Oudega, B.; Luirink, J.; Otto, B.R. Characterization of an iron-regulated alpha-enolase of Bacteroides fragilis (2005), Microbes Infect., 7, 9-18.
Organisms: Bacteroides fragilis, Bacteroides fragilis YCH46
Protein: eno (Q8KNX9) (strain BE1) [Bacteroides fragilis, Bacteroides fragilis YCH46]
Natural substrates and products: 2-phospho-D-glycerate <=> phosphoenolpyruvate + H2O [Bacteroides fragilis, Bacteroides fragilis YCH46]
Metals and ions: Fe2+ [Bacteroides fragilis]
KM: 0.21 mM for 2-phospho-D-glycerate (37°C, in reaction buffer) [Bacteroides fragilis]
Localisation: inner membrane [Bacteroides fragilis]
Molecular weight: 49000 Da (SDS-PAGE) [Bacteroides fragilis]
Cloning: expression in Escherichia coli strain BL21 AI with an N-terminal 10His-tag [Bacteroides fragilis]
Purification: Ni2+-charged HiTrap chelating column [Bacteroides fragilis]
Names used: P46 [Bacteroides fragilis]

Ueta, H.; Nagasawa, H.; Oyabu-Manabe, Y.; Toida, K.; Ishimura, K.; Hori, H. Localization of enolase in synaptic plasma membrane as an alphagamma heterodimer in rat brain (2004), Neurosci. Res., 48, 379-386.
Organisms: Rattus norvegicus
Metals and ions: Mg2+
Specific activity: 23.2 µmol/min/mg (SPM2, 0.25% Triton X-100); 67.4 µmol/min/mg (enolase from synaptosomal cytoplasm)
Localisation: synapse (synaptic plasma membrane)
Source tissue: brain
Subunits: heterodimer (alpha-gamma-heterodimer); homodimer
Names used: SPM2

Nakada, T.; Nagano, I.; Wu, Z.; Takahashi, Y. Molecular cloning and functional expression of enolase from Trichinella spiralis (2005), Parasitol. Res., 96, 354-360.
Organisms: Trichinella spiralis, Trichinella spiralis ISS413
Natural substrates and products: 2-phospho-D-glycerate <=> phosphoenolpyruvate + H2O [Trichinella spiralis, Trichinella spiralis ISS413]
Source tissue: muscle [Trichinella spiralis]
Molecular weight: 46000 Da (recombinant enzyme, Western blotting) [Trichinella spiralis]
pH optimum: 6.8 [Trichinella spiralis]
pH range: 6-7.5 [Trichinella spiralis]
Cloning: expression in Escherichia coli strain DH5alpha with His-tag, recombinant enzyme without enolase activity, gaines activity after cutting off the signal peptide from the full-length protein [Trichinella spiralis]
Purification: muscle-stage larvae isolated by pepsin-HCl digestion from mice, recombinant enzyme by His Trap chelating column [Trichinella spiralis]